iECH74115_1262: Cofactor and Prosthetic Group Biosynthesis
Organism: Escherichia coli O157:H7 str. EC4115
226 reactions and 179 genes.

reaction | equation | compartment | EC | gene rule | PMID
Acyl-carrier protein synthase | Apoprotein + CoA => Acyl carrier protein + H+ + Adenosine 3',5'-bisphosphate | cytosol | 2.7.8.7 | acpT or acpS | -
4-amino-4-deoxychorismate synthase | Chorismate + L-Glutamine => 4-amino-4-deoxychorismate + L-Glutamate | cytosol | 2.6.1.85 | pabA and pabB | -
4-aminobenzoate synthase | 4-amino-4-deoxychorismate => 4-Aminobenzoate + H+ + Pyruvate | cytosol | 4.1.3.38 | pabC | -
Dihydropteroate synthase | 4-Aminobenzoate + 6-hydroxymethyl-dihydropterin pyrophosphate => Dihydropteroate + Diphosphate | cytosol | 2.5.1.15 | folP | -
Dihydrofolate synthase | ATP + Dihydropteroate + L-Glutamate => ADP + 7,8-Dihydrofolate + H+ + Phosphate | cytosol | 6.3.2.12, 6.3.2.17 | folC | -
Dihydrofolate reductase | 7,8-Dihydrofolate + H+ + NADPH <=> NADP+ + 5,6,7,8-Tetrahydrofolate | cytosol | 1.5.1.3 | ECH74115_2317 or folA | -
1-deoxy-D-xylulose 5-phosphate synthase | Glyceraldehyde 3-phosphate + H+ + Pyruvate => CO2 + 1-deoxy-D-xylulose 5-phosphate | cytosol | 2.2.1.7 | dxs | -
1-deoxy-D-xylulose reductoisomerase | 1-deoxy-D-xylulose 5-phosphate + H+ + NADPH => 2-C-methyl-D-erythritol 4-phosphate + NADP+ | cytosol | 1.1.1.267 | dxr | -
2-C-methyl-D-erythritol 4-phosphate cytidylyltransferase | 2-C-methyl-D-erythritol 4-phosphate + CTP + H+ => 4-(cytidine 5'-diphospho)-2-C-methyl-D-erythritol + Diphosphate | cytosol | 2.7.7.60 | ispD | -
4-(cytidine 5'-diphospho)-2-C-methyl-D-erythritol kinase | 4-(cytidine 5'-diphospho)-2-C-methyl-D-erythritol + ATP => 2-phospho-4-(cytidine 5'-diphospho)-2-C-methyl-D-erythritol + ADP + H+ | cytosol | 2.7.1.148 | ispE | -
2-C-methyl-D-erythritol 2,4-cyclodiphosphate synthase | 2-phospho-4-(cytidine 5'-diphospho)-2-C-methyl-D-erythritol => 2-C-methyl-D-erythritol 2,4-cyclodiphosphate + CMP | cytosol | 4.6.1.12 | ispF | -
2C-methyl-D-erythritol 2,4 cyclodiphosphate dehydratase | 2-C-methyl-D-erythritol 2,4-cyclodiphosphate + 2 Flavodoxin reduced + H+ => 2 Flavodoxin semi oxidized + 1-hydroxy-2-methyl-2-(E)-butenyl 4-diphosphate + H2O | cytosol | - | (fldB and ispG) or (fldA and ispG) | -
1-hydroxy-2-methyl-2-(E)-butenyl 4-diphosphate reductase (dmpp) | 1-hydroxy-2-methyl-2-(E)-butenyl 4-diphosphate + H+ + NADH => Dimethylallyl diphosphate + H2O + NAD+ | cytosol | 1.17.1.2 | ispH | -
Dimethylallyltranstransferase | Dimethylallyl diphosphate + Isopentenyl diphosphate => Geranyl diphosphate + Diphosphate | cytosol | 2.5.1.1 | ispA | -
Geranyltranstransferase | Geranyl diphosphate + Isopentenyl diphosphate => Farnesyl diphosphate + Diphosphate | cytosol | 2.5.1.10 | ispA | -
Heme O synthase | Farnesyl diphosphate + H2O + Protoheme => Heme O + Diphosphate | cytosol | 2.5.1.- | cyoE | -
Octaprenyl pyrophosphate synthase | Farnesyl diphosphate + 5 Isopentenyl diphosphate => All-trans-Octaprenyl diphosphate + 5 Diphosphate | cytosol | 2.5.1.90 | ispB | -
1,4-dihydroxy-2-naphthoate octaprenyltransferase | 1,4-Dihydroxy-2-naphthoate + H+ + All-trans-Octaprenyl diphosphate => 2-Demethylmenaquinol 8 + CO2 + Diphosphate | cytosol | 2.5.1.74 | menA | -
S-adenosylmethione:2-demthylmenaquinole methyltransferase (menaquinone 8) | 2-Demethylmenaquinol 8 + S-Adenosyl-L-methionine => S-Adenosyl-L-homocysteine + H+ + Menaquinol 8 | cytosol | 2.1.1.163 | ubiE | -
Hydroxybenzoate octaprenyltransferase | 4-Hydroxybenzoate + All-trans-Octaprenyl diphosphate => 3-Octaprenyl-4-hydroxybenzoate + Diphosphate | cytosol | 2.5.1.39 | ubiA | -
Octaprenyl-hydroxybenzoate decarboxylase | 3-Octaprenyl-4-hydroxybenzoate + H+ => 2-Octaprenylphenol + CO2 | cytosol | 4.1.1.98 | ubiD and ubiX | -
2-Octaprenylphenol hydroxylase | 2-Octaprenylphenol + 0.5 O2 => 2-Octaprenyl-6-hydroxyphenol | cytosol | - | ubiB | -
2-octaprenyl-6-hydroxyphenol methylase | 2-Octaprenyl-6-hydroxyphenol + S-Adenosyl-L-methionine => 2-Octaprenyl-6-methoxyphenol + S-Adenosyl-L-homocysteine + H+ | cytosol | 2.1.1.222 | ubiG | -
2-octaprenyl-6-methoxyphenol hydroxylase | 2-Octaprenyl-6-methoxyphenol + 0.5 O2 => 2-Octaprenyl-6-methoxy-1,4-benzoquinol | cytosol | - | ubiH | -
2-Octaprenyl-6-methoxy-benzoquinol methylase | 2-Octaprenyl-6-methoxy-1,4-benzoquinol + S-Adenosyl-L-methionine => 2-Octaprenyl-3-methyl-6-methoxy- 1,4-benzoquinol + S-Adenosyl-L-homocysteine + H+ | cytosol | 2.1.1.201 | ubiE | -
2-Octaprenyl-3-methyl-6-methoxy-1,4-benzoquinol hydroxylase | 2-Octaprenyl-3-methyl-6-methoxy- 1,4-benzoquinol + 0.5 O2 => 2-Octaprenyl-3-methyl-5-hydroxy-6-methoxy-1,4-benzoquinol | cytosol | - | ubiF | -
3-Dimethylubiquinonol 3-methyltransferase | 2-Octaprenyl-3-methyl-5-hydroxy-6-methoxy-1,4-benzoquinol + S-Adenosyl-L-methionine => S-Adenosyl-L-homocysteine + H+ + Ubiquinol-8 | cytosol | 2.1.1.64 | ubiG | -
2-Octaprenyl-3-methyl-6-methoxy-1,4-benzoquinol hydroxylase (anaerobic) | 2-Octaprenyl-3-methyl-6-methoxy- 1,4-benzoquinol + 2 ATP + 3 H2O + NAD+ => 2-Octaprenyl-3-methyl-5-hydroxy-6-methoxy-1,4-benzoquinol + 2 ADP + 3 H+ + NADH + 2 Phosphate | cytosol | - | - | -
2-octaprenyl-6-methoxyphenol hydroxylase (anaerobic) | 2-Octaprenyl-6-methoxyphenol + 2 ATP + 3 H2O + NAD+ => 2-Octaprenyl-6-methoxy-1,4-benzoquinol + 2 ADP + 3 H+ + NADH + 2 Phosphate | cytosol | - | - | -
2-Octaprenylphenol hydroxylase (anaerobic) | 2-Octaprenylphenol + 2 ATP + 3 H2O + NAD+ => 2-Octaprenyl-6-hydroxyphenol + 2 ADP + 3 H+ + NADH + 2 Phosphate | cytosol | - | - | -
Undecaprenyl diphosphate synthase | Farnesyl diphosphate + 8 Isopentenyl diphosphate => 8 Diphosphate + Undecaprenyl diphosphate | cytosol | 2.5.1.31 | uppS | -
Isopentenyl-diphosphate D-isomerase | Isopentenyl diphosphate <=> Dimethylallyl diphosphate | cytosol | 5.3.3.2 | idi | -
1-hydroxy-2-methyl-2-(E)-butenyl 4-diphosphate reductase (ipdp) | 1-hydroxy-2-methyl-2-(E)-butenyl 4-diphosphate + H+ + NADH => H2O + Isopentenyl diphosphate + NAD+ | cytosol | 1.17.1.2 | ispH | -
2C-methyl-D-erythritol 2,4 cyclodiphosphate dehydratase | 2-C-methyl-D-erythritol 2,4-cyclodiphosphate + NADH => 1-hydroxy-2-methyl-2-(E)-butenyl 4-diphosphate + H2O + NAD+ | cytosol | - | ispG | -
Pyridoxine 5'-phosphate synthase | 1-deoxy-D-xylulose 5-phosphate + NAD+ + O-Phospho-4-hydroxy-L-threonine => CO2 + 2 H2O + H+ + NADH + Pyridoxine 5'-phosphate + Phosphate | cytosol | - | pdxA and pdxJ | -
Pyridoxine 5'-phosphate oxidase (anaerboic | NAD+ + Pyridoxine 5'-phosphate => H+ + NADH + Pyridoxal 5'-phosphate | cytosol | - | - | -
D-alanine transaminase | D-Alanine + Pyridoxal 5'-phosphate => Pyridoxamine 5'-phosphate + Pyruvate | cytosol | - | glyA or ltaE | -
Hypothetical enyme | H2O + Pyridoxamine 5'-phosphate => Phosphate + Pyridoxamine | cytosol | 3.1.3.74 | - | -
Pyridoxamine kinase | ATP + Pyridoxamine => ADP + H+ + Pyridoxamine 5'-phosphate | cytosol | 2.7.1.35 | pdxK | -
Pyridoxamine 5'-phosphate oxidase | H2O + O2 + Pyridoxamine 5'-phosphate => Hydrogen peroxide + Ammonium + Pyridoxal 5'-phosphate | cytosol | 1.4.3.5 | pdxH | -
Alanine transaminase | L-Alanine + Pyridoxal 5'-phosphate => Pyridoxamine 5'-phosphate + Pyruvate | cytosol | - | ltaE or glyA | -
Pyridoxal 5-phosphate phosphatase | H2O + Pyridoxal 5'-phosphate => Phosphate + Pyridoxal | cytosol | 3.1.3.74 | cof or ECH74115_5267 or ybhA | -
Pyridoxal kinase | ATP + Pyridoxal => ADP + H+ + Pyridoxal 5'-phosphate | cytosol | 2.7.1.35 | pdxY or pdxK | -
Pyridoxine 5'-phosphate oxidase | O2 + Pyridoxine 5'-phosphate => Hydrogen peroxide + Pyridoxal 5'-phosphate | cytosol | 1.4.3.5 | pdxH | -
Pyridoxine 5-phosphate phosphatase | H2O + Pyridoxine 5'-phosphate => Phosphate + Pyridoxine | cytosol | 3.1.3.74 | ybhA | -
Pyridoxine kinase | ATP + Pyridoxine => ADP + H+ + Pyridoxine 5'-phosphate | cytosol | 2.7.1.35 | pdxK | -
Thiazole phosphate synthesis | ATP + Dehydroglycine + 1-deoxy-D-xylulose 5-phosphate + H+ + IscS with bound sulfur + NADPH => 4-Methyl-5-(2-phosphoethyl)-thiazole + AMP + CO2 + 2 H2O + IscS sulfur acceptor protein + NADP+ + Diphosphate | cytosol | - | iscS and thiF and thiH and thiI and thiS | -
Thiamine-phosphate diphosphorylase | 2-Methyl-4-amino-5-hydroxymethylpyrimidine diphosphate + 4-Methyl-5-(2-phosphoethyl)-thiazole + H+ => Diphosphate + Thiamin monophosphate | cytosol | 2.5.1.3 | thiE | -
Thiamine-phosphate kinase | ATP + Thiamin monophosphate => ADP + Thiamine diphosphate | cytosol | 2.7.4.16 | thiL | -
Thiamin pyrophosphatase | H2O + Thiamine diphosphate => H+ + Phosphate + Thiamin monophosphate | cytosol | 3.6.1.-, 3.6.1.15 | ECH74115_1595 | -
ThDP adenylyl transferase | ADP + H+ + Thiamine diphosphate => Adenosine thiamine triphosphate + Phosphate | cytosol | 2.7.7 | - | -
ISC Cysteine desulfuration | L-Cysteine + IscS sulfur acceptor protein => L-Alanine + IscS with bound sulfur | cytosol | - | iscS | -
8-amino-7-oxononanoate synthase | L-Alanine + Pimeloyl-[acyl-carrier protein] => 8-Amino-7-oxononanoate + Acyl carrier protein + CO2 | cytosol | 2.3.1.47 | bioF | -
Adenosylmethionine-8-amino-7-oxononanoate transaminase | 8-Amino-7-oxononanoate + S-Adenosyl-L-methionine <=> S-Adenosyl-4-methylthio-2-oxobutanoate + 7,8-Diaminononanoate | cytosol | 2.6.1.62 | bioA | -
Dethiobiotin synthase | ATP + CO2 + 7,8-Diaminononanoate => ADP + Dethiobiotin + 3 H+ + Phosphate | cytosol | 6.3.3.3 | bioD1 | -
Biotin synthase | [2Fe-2S] iron-sulfur cluster + S-Adenosyl-L-methionine + Dethiobiotin => [2Fe-1S] desulfurated iron-sulfur cluster + Biotin + 5'-Deoxyadenosine + H+ + L-Methionine | cytosol | - | bioB | -
ISC [2Fe-2S] regeneration | [2Fe-1S] desulfurated iron-sulfur cluster + IscS with bound sulfur + IscU scaffold protein => 4 H+ + IscS sulfur acceptor protein + IscU with bound [2Fe-2S] cluster | cytosol | - | iscS and iscU | -
ISC [2Fe-2S] Synthesis II | FADH2 + 2 Fe2+ + 2 IscS with bound sulfur + IscU with bound [2Fe-2S] cluster => FAD + 6 H+ + 2 IscS sulfur acceptor protein + IscU with two bound [2Fe-2S] clusters | cytosol | - | cyaY and iscS and iscU | -
ISC [4Fe-4S] Reduction | FADH2 + 2 H+ + IscU with two bound [2Fe-2S] clusters => FAD + IscU with bound [4Fe-4S] cluster | cytosol | - | iscU | -
ISC [4Fe-4S] Transfer | 4 H+ + IscU with bound [4Fe-4S] cluster => [4Fe-4S] iron-sulfur cluster + IscU scaffold protein | cytosol | - | iscA and iscU | -
Iron-sulfur cluster damage (peroxide, spontaneous) | 2 [4Fe-4S] iron-sulfur cluster + Hydrogen peroxide + 2 H+ => 2 [3Fe-4S] damaged iron-sulfur cluster + 2 Iron (Fe3+) + 2 H2O | cytosol | - | none (spontaneous) | -
Iron-sulfur cluster repair | [3Fe-4S] damaged iron-sulfur cluster + Fe2+ => [4Fe-4S] iron-sulfur cluster | cytosol | - | ECH74115_5726 | -
Iron-sulfur cluster damage (nitrous oxide, spontaneous) | 2 [4Fe-4S] iron-sulfur cluster + 2 H+ + 2 Nitric oxide => 2 [3Fe-4S] damaged iron-sulfur cluster + 2 Iron (Fe3+) + H2O + Nitrous oxide | cytosol | - | none (spontaneous) | -
Fe(III) reduction | FADH2 + 2 Iron (Fe3+) => FAD + 2 Fe2+ + 2 H+ | cytosol | - | fre | -
Ferrochelatase | Fe2+ + Protoporphyrin => 2 H+ + Protoheme | cytosol | 4.99.1.1 | hemH | -
ISC [2Fe-2S] Synthesis | FADH2 + 2 Fe2+ + 2 IscS with bound sulfur + IscU scaffold protein => FAD + 6 H+ + 2 IscS sulfur acceptor protein + IscU with bound [2Fe-2S] cluster | cytosol | - | cyaY and iscS and iscU | -
ISC [2Fe-2S] Transfer | 4 H+ + IscU with bound [2Fe-2S] cluster => [2Fe-2S] iron-sulfur cluster + IscU scaffold protein | cytosol | - | iscA and iscU | -
SUF [2Fe-2S] Synthesis | ATP + FADH2 + 2 Fe2+ + H2O + SufBCD scaffold complex + 2 SufSE with bound sulfur => ADP + FAD + 7 H+ + Phosphate + SufBCD with bound [2Fe-2S] cluster + 2 SufSE sulfur acceptor complex | cytosol | - | cyaY and sufB and sufC and sufD and sufE and sufS | -
SUF [2Fe-2S] Synthesis II | ATP + FADH2 + 2 Fe2+ + H2O + SufBCD with bound [2Fe-2S] cluster + 2 SufSE with bound sulfur => ADP + FAD + 7 H+ + Phosphate + SufBCD with two bound [2Fe-2S] clusters + 2 SufSE sulfur acceptor complex | cytosol | - | cyaY and sufB and sufC and sufD and sufE and sufS | -
SUF [4Fe-4S] Reduction | FADH2 + 2 H+ + SufBCD with two bound [2Fe-2S] clusters => FAD + SufBCD with bound [4Fe-4S] cluster | cytosol | - | sufB and sufC and sufD | -
SUF [4Fe-4S] Transfer | 4 H+ + SufBCD with bound [4Fe-4S] cluster => [4Fe-4S] iron-sulfur cluster + SufBCD scaffold complex | cytosol | - | sufA and sufB and sufC and sufD | -
Lipoate synthase | [4Fe-4S] iron-sulfur cluster + 2 S-Adenosyl-L-methionine + H+ + NAD+ + Octanoate (protein bound) => [2Fe-2S] iron-sulfur cluster + 2 5'-Deoxyadenosine + 2 Fe2+ + Lipoate (protein bound) + 2 L-Methionine + NADH | cytosol | - | lipA | -
5'-deoxyadenosine nuclosidase | 5'-Deoxyadenosine + H2O => 5'-deoxyribose + Adenine | cytosol | - | mtnN | -
Sirohydrochlorin ferrochelatase | Fe2+ + Sirohydrochlorin => 3 H+ + Siroheme | cytosol | 4.99.1.4 | cysG | -
SUF [2Fe-2S] regeneration | [2Fe-1S] desulfurated iron-sulfur cluster + ATP + H2O + SufBCD scaffold complex + SufSE with bound sulfur => ADP + 5 H+ + Phosphate + SufBCD with bound [2Fe-2S] cluster + SufSE sulfur acceptor complex | cytosol | - | sufB and sufC and sufD and sufE and sufS | -
SUF [2Fe-2S] Transfer | 4 H+ + SufBCD with bound [2Fe-2S] cluster => [2Fe-2S] iron-sulfur cluster + SufBCD scaffold complex | cytosol | - | sufA and sufB and sufC and sufD | -
SUF Cysteine desulfuration | L-Cysteine + SufSE sulfur acceptor complex => L-Alanine + SufSE with bound sulfur | cytosol | - | sufE and sufS | -
MoaD sulfuration (nadh, assumed) | IscS with bound sulfur + MoaD Protein with bound AMP + NADH => AMP + IscS sulfur acceptor protein + MoaD Protein with thiocarboxylate + NAD+ | cytosol | - | iscS and moaD | -
Molybdopterin synthase | Cyclic pyranopterin monophosphate + Copper + 2 MoaD Protein with thiocarboxylate => 5 H+ + 2 MoaD Protein with carboxylate + Molybdopterin | cytosol | - | moaD and moaE | -
Molybdopterin synthase sulfurylase | ATP + H+ + MoaD Protein with carboxylate => MoaD Protein with bound AMP + Diphosphate | cytosol | - | moeB | -
Molybdopterin adenylyltransferase | ATP + H+ + Molybdopterin => Adenylated molybdopterin + Diphosphate | cytosol | 2.7.7.75 | mog | -
Bis-molybdenum cofactor synthase | Molybdenum cofactor + Adenylated molybdopterin => AMP + Bis-molybdenum cofactor + Copper | cytosol | - | moeA | -
Bis-molybdopterin guanine dinucleotide synthase (single GDP) | Bis-molybdenum cofactor + GTP + H+ => Bis-molybdopterin mono-guanine dinucleotide + Diphosphate | cytosol | - | mobA or (mobA and mobB) | -
Bis-molybdopterin guanine dinucleotide synthase | Bis-molybdopterin mono-guanine dinucleotide + GTP + H+ => Bis-molybdopterin guanine dinucleotide + Diphosphate | cytosol | - | mobA or (mobA and mobB) | -
Tungsten bispterin cofactor synthase | Adenylated molybdopterin + Tungsten binding cofactor => AMP + Tungsten bispterin cofactor + Copper | cytosol | - | moeA | -
Tungsten bispterin guanine dinucleotide synthase (single GDP) | Tungsten bispterin cofactor + GTP + H+ => Tungsten bispterin cofactor mono-guanine dinucleotide + Diphosphate | cytosol | - | mobA or (mobA and mobB) | -
Tungsten bispterin guanine dinucleotide synthase | Tungsten bispterin cofactor mono-guanine dinucleotide + GTP + H+ => Tungsten bispterin cofactor guanine dinucleotide + Diphosphate | cytosol | - | mobA or (mobA and mobB) | -
Molybdenum cofactor synthase | 2 H+ + Molybdate + Adenylated molybdopterin => AMP + Copper + H2O + Molybdenum cofactor | cytosol | - | moeA | -
Molybdopterin cytidine dinucleotide synthase | CTP + H+ + Molybdenum cofactor => Molybdopterin cytosine dinucleotide + Diphosphate | cytosol | - | ECH74115_4167 | -
Molybdopterin guanine dinucleotide synthase | GTP + H+ + Molybdenum cofactor => Molybdopterin guanine dinucleotide + Diphosphate | cytosol | - | mobA or (mobA and mobB) | -
Tungsten pterin cofactor synthase | 2 H+ + Adenylated molybdopterin + Tungstate => AMP + Copper + H2O + Tungsten binding cofactor | cytosol | - | moeA | -
Thiazole phosphate synthesis | ATP + L-Cysteine + 1-deoxy-D-xylulose 5-phosphate + L-Tyrosine => 4-Hydroxy-benzyl alcohol + 4-Methyl-5-(2-phosphoethyl)-thiazole + L-Alanine + AMP + CO2 + H2O + H+ + Diphosphate | cytosol | - | iscS and thiF and (thiH and thiG) and thiI and thiS | -
Gamma-glutamylcysteine synthetase | ATP + L-Cysteine + L-Glutamate => ADP + Gamma-L-Glutamyl-L-cysteine + H+ + Phosphate | cytosol | 6.3.2.2 | gshA | -
Glutathione synthetase | ATP + Gamma-L-Glutamyl-L-cysteine + Glycine => ADP + Reduced glutathione + H+ + Phosphate | cytosol | 6.3.2.3 | gshB | -
Formaldehyde glutathione ligase (spontaneous) | Formaldehyde + Reduced glutathione <=> Hydroxymethylglutathione | cytosol | 4.4.1.22 | none (spontaneous) | -
Formaldehyde dehydrogenase | Hydroxymethylglutathione + NAD+ <=> S-Formylglutathione + H+ + NADH | cytosol | 1.1.1.284 | adhC | -
S-Formylglutathione hydralase | S-Formylglutathione + H2O => Formate + Reduced glutathione + H+ | cytosol | 3.1.2.12 | fghA1 or fghA2 | -
Glutathione oxidoreductase | Oxidized glutathione + H+ + NADPH <=> 2 Reduced glutathione + NADP+ | cytosol | 1.8.1.7 | gor | -
Glutamyl-tRNA synthetase | ATP + L-Glutamate + TRNA (Glu) => AMP + L-Glutamyl-tRNA(Glu) + Diphosphate | cytosol | 6.1.1.17, 6.1.1.24 | gltX | -
Glutamyl-tRNA reductase | L-Glutamyl-tRNA(Glu) + H+ + NADPH => L-Glutamate 1-semialdehyde + NADP+ + TRNA (Glu) | cytosol | 1.2.1.70 | hemA | -
Glutamate-1-semialdehyde aminotransferase | L-Glutamate 1-semialdehyde <=> 5-Amino-4-oxopentanoate | cytosol | 5.4.3.8 | hemL | -
Porphobilinogen synthase | 2 5-Amino-4-oxopentanoate => 2 H2O + H+ + Porphobilinogen | cytosol | 4.2.1.24 | hemB | -
Hydroxymethylbilane synthase | H2O + 4 Porphobilinogen => Hydroxymethylbilane + 4 Ammonium | cytosol | 2.5.1.61, 4.3.1.8 | hemC | -
Uroporphyrinogen-III synthase | Hydroxymethylbilane => H2O + Uroporphyrinogen III | cytosol | 4.2.1.75 | hemD | -
Uroporphyrinogen methyltransferase | 2 S-Adenosyl-L-methionine + Uroporphyrinogen III => 2 S-Adenosyl-L-homocysteine + Dihydrosirohydrochlorin + H+ | cytosol | 2.1.1.107 | ECH74115_5241 or cysG | -
Sirohydrochlorin dehydrogenase (NAD) | Dihydrosirohydrochlorin + NAD+ => H+ + NADH + Sirohydrochlorin | cytosol | 1.3.1.76 | cysG | -
Sirohydrochlorin cobaltochelatase | Co2+ + Dihydrosirohydrochlorin => Cobalt-precorrin-2 + 2 H+ | cytosol | 4.99.1.3 | cysG | -
Uroporphyrinogen decarboxylase (uroporphyrinogen III) | 4 H+ + Uroporphyrinogen III => 4 CO2 + Coproporphyrinogen III | cytosol | 4.1.1.37 | hemE | -
Coproporphyrinogen oxidase (O2 required) | Coproporphyrinogen III + 2 H+ + O2 => 2 CO2 + 2 H2O + Protoporphyrinogen IX | cytosol | 1.3.3.3 | hemF | -
Protoporphyrinogen oxidase (aerobic) | 1.5 O2 + Protoporphyrinogen IX => 3 H2O + Protoporphyrin | cytosol | 1.3.3.4 | hemG | -
Protoporphyrinogen oxidase (anaerobic) | 3 Fumarate + Protoporphyrinogen IX => Protoporphyrin + 3 Succinate | cytosol | 1.3.3.4 | hemG | -
Oxygen Independent coproporphyrinogen-III oxidase | 2 S-Adenosyl-L-methionine + Coproporphyrinogen III => 2 CO2 + 2 5'-Deoxyadenosine + 2 L-Methionine + Protoporphyrinogen IX | cytosol | 1.3.98.3, 1.3.99.22 | hemN | -
O-Phospho-4-hydroxy-L-threonine:2-oxoglutarate aminotransferase | L-Glutamate + 2-Oxo-3-hydroxy-4-phosphobutanoate <=> 2-Oxoglutarate + O-Phospho-4-hydroxy-L-threonine | cytosol | 2.6.1.52 | serC | -
2-succinyl-5-enolpyruvyl-6-hydroxy-3-cyclohexene-1-carboxylate synthase | 2-Oxoglutarate + H+ + Isochorismate => 2-succinyl-5-enolpyruvyl-6-hydroxy-3-cyclohexene-1-carboxylate + CO2 | cytosol | 2.2.1.9 | menD | -
2-succinyl-6-hydroxy-2,4-cyclohexadiene 1-carboxylate synthase | 2-succinyl-5-enolpyruvyl-6-hydroxy-3-cyclohexene-1-carboxylate => 2-Succinyl-6-hydroxy-2,4-cyclohexadiene-1-carboxylate + Pyruvate | cytosol | 4.2.99.20 | ECH74115_3405 | -
O-succinylbenzoate-CoA synthase | 2-Succinyl-6-hydroxy-2,4-cyclohexadiene-1-carboxylate => H2O + O-Succinylbenzoate | cytosol | 4.2.1.113 | menC | -
O-succinylbenzoate-CoA ligase | ATP + CoA + O-Succinylbenzoate => AMP + Diphosphate + O-Succinylbenzoyl-CoA | cytosol | 6.2.1.26 | menE | -
1,4-dihydroxy-2-napthoyl-CoA synthase | H+ + O-Succinylbenzoyl-CoA => 1,4-dihydroxy-2-napthoyl-CoA + H2O | cytosol | - | menB | -
1,4-dihydroxy-2-napthoyl-CoA thioesterase | 1,4-dihydroxy-2-napthoyl-CoA + H2O => CoA + 1,4-Dihydroxy-2-naphthoate + H+ | cytosol | - | ybgC | -
Naphthoate synthase | O-Succinylbenzoyl-CoA => CoA + 1,4-Dihydroxy-2-naphthoate | cytosol | 4.1.3.36 | menB | -
4-Hydroxy-L-threonine synthase | H2O + O-Phospho-4-hydroxy-L-threonine => 4-Hydroxy-L-threonine + Phosphate | cytosol | 4.2.3.1 | thrC | -
4-Hydroxy-L-threonine kinase | 4-Hydroxy-L-threonine + ATP => ADP + H+ + O-Phospho-4-hydroxy-L-threonine | cytosol | 2.7.1 | thrB | -
4-amino-2-methyl-5-phosphomethylpyrimidine synthetase | 5-amino-1-(5-phospho-D-ribosyl)imidazole + H2O + NAD+ => 4-Amino-2-methyl-5-phosphomethylpyrimidine + 2 Formate + 3 H+ + NADH | cytosol | - | thiC | -
Phosphomethylpyrimidine kinase | 4-Amino-2-methyl-5-phosphomethylpyrimidine + ATP => 2-Methyl-4-amino-5-hydroxymethylpyrimidine diphosphate + ADP | cytosol | 2.7.4.7 | thiD | -
2-Methyl-4-amino-5-hydroxymethylpyrimidine diphosphatase | 2-Methyl-4-amino-5-hydroxymethylpyrimidine diphosphate + H2O => 4-Amino-2-methyl-5-phosphomethylpyrimidine + H+ + Phosphate | cytosol | - | cof or ECH74115_1595 | -
Aspartate 1-decarboxylase | L-Aspartate + H+ => Beta-Alanine + CO2 | cytosol | 4.1.1.15, 4.1.1.11 | panD | -
Pantothenate synthase | Beta-Alanine + ATP + (R)-Pantoate => AMP + H+ + (R)-Pantothenate + Diphosphate | cytosol | 6.3.2.1 | panC | -
Pantothenate kinase | ATP + (R)-Pantothenate => D-4'-Phosphopantothenate + ADP + H+ | cytosol | 2.7.1.33 | coaA | -
Phosphopantothenate-cysteine ligase | D-4'-Phosphopantothenate + CTP + L-Cysteine => N-((R)-4-Phosphopantothenoyl)-L-cysteine + CMP + H+ + Diphosphate | cytosol | 6.3.2.5 | coaBC | -
Phosphopantothenoylcysteine decarboxylase | N-((R)-4-Phosphopantothenoyl)-L-cysteine + H+ => CO2 + Pantetheine 4'-phosphate | cytosol | 4.1.1.36 | coaBC | -
Pantetheine-phosphate adenylyltransferase | ATP + H+ + Pantetheine 4'-phosphate => Dephospho-CoA + Diphosphate | cytosol | 2.7.7.3 | coaD | -
Dephospho-CoA kinase | ATP + Dephospho-CoA => ADP + CoA + H+ | cytosol | 2.7.1.24 | coaE | -
Triphosphoribosyl-dephospho-CoA synthase | ATP + Dephospho-CoA => 2'-(5''-triphosphoribosyl)-3'-dephospho-CoA + Adenine | cytosol | 2.4.2.52 | citG | -
L-aspartate oxidase | L-Aspartate + Ubiquinone-8 => H+ + Iminoaspartate + Ubiquinol-8 | cytosol | - | nadB | -
Quinolinate synthase | Dihydroxyacetone phosphate + Iminoaspartate => 2 H2O + Phosphate + Quinolinate | cytosol | 2.5.1.72 | nadA | -
Nicotinate-nucleotide diphosphorylase (carboxylating) | 2 H+ + 5-Phospho-alpha-D-ribose 1-diphosphate + Quinolinate => CO2 + Nicotinate D-ribonucleotide + Diphosphate | cytosol | 2.4.2.19 | nadC | -
Nicotinate-nucleotide dimethylbenzimidazole phosphoribosyltransferase | 5,6-Dimethylbenzimidazole + Nicotinate D-ribonucleotide => N1-(5-Phospho-alpha-D-ribosyl)-5,6-dimethylbenzimidazole + H+ + Nicotinate | cytosol | 2.4.2.21 | cobT | -
Alpha-ribazole 5-phosphate phosphatase | N1-(5-Phospho-alpha-D-ribosyl)-5,6-dimethylbenzimidazole + H2O => Phosphate + N1-(alpha-D-ribosyl)-5,6-dimethylbenzimidazole | cytosol | 3.1.3.73 | cobC | -
Adenosylcobalamin 5'-phosphate synthase | Adenosine-GDP-cobinamide + N1-(alpha-D-ribosyl)-5,6-dimethylbenzimidazole => Adenosylcobalamin + GMP + H+ | cytosol | 2.7.8.26 | cobS | -
Cob(I)alamin adenosyltransferase | ATP + Cob(I)alamin + H+ <=> Adenosylcobalamin + Inorganic triphosphate | cytosol | 2.5.1.17 | btuR | -
Cobinamide adenyltransferase | ATP + Cobinamide + H+ <=> Adenosyl cobinamide + Inorganic triphosphate | cytosol | 2.5.1.17 | btuR | -
Adenosylcobalamin phosphate synthase | N1-(5-Phospho-alpha-D-ribosyl)-5,6-dimethylbenzimidazole + Adenosine-GDP-cobinamide => Adenosylcobalamin-phosphate + GMP + H+ | cytosol | - | cobS | -
Adenosylcobalamin phosphate phosphatase | Adenosylcobalamin-phosphate [cytosol] + H2O [periplasm] => Adenosylcobalamin [cytosol] + Phosphate [periplasm] | several | - | cobC | -
Nicotinic acid mononucleotide pyrophosphorylase | ATP + H2O + Nicotinate + 5-Phospho-alpha-D-ribose 1-diphosphate => ADP + Nicotinate D-ribonucleotide + Phosphate + Diphosphate | cytosol | 6.3.4.21 | pncB | -
L-aspartate oxidase | L-Aspartate + Menaquinone 8 => H+ + Iminoaspartate + Menaquinol 8 | cytosol | - | nadB | -
L-aspartate oxidase | L-Aspartate + Fumarate => H+ + Iminoaspartate + Succinate | cytosol | 1.5.99 | nadB | -
L-aspartate oxidase | L-Aspartate + O2 => Hydrogen peroxide + H+ + Iminoaspartate | cytosol | 1.4.3.16 | nadB | -
Chorismate pyruvate lyase | Chorismate => 4-Hydroxybenzoate + Pyruvate | cytosol | 4.1.3.40 | ubiC | -
3,4-Dihydroxy-2-butanone-4-phosphate synthase | D-Ribulose 5-phosphate => 3,4-dihydroxy-2-butanone 4-phosphate + Formate + H+ | cytosol | 4.1.99.12 | ribB | -
Riboflavin synthase | 4-(1-D-Ribitylamino)-5-aminouracil + 3,4-dihydroxy-2-butanone 4-phosphate => 6,7-Dimethyl-8-(1-D-ribityl)lumazine + 2 H2O + Phosphate | cytosol | 2.5.1.9, 2.5.1.78 | ribE | -
Riboflavin synthase | 2 6,7-Dimethyl-8-(1-D-ribityl)lumazine => 4-(1-D-Ribitylamino)-5-aminouracil + Riboflavin | cytosol | 2.5.1.9 | ribH | -
Flavin reductase | H+ + NADPH + Riboflavin => NADP+ + Reduced riboflavin | cytosol | 1.5.1.41, 1.5.1.30 | fre or (cysI and cysJ) | -
Flavin reductase (NAD) | H+ + NADH + Riboflavin => NAD+ + Reduced riboflavin | cytosol | 1.5.1.41, 1.5.1.36 | fre | -
Riboflavin kinase | ATP + Riboflavin => ADP + FMN + H+ | cytosol | 2.7.1.26 | ribF | -
FMN adenylyltransferase | ATP + FMN + H+ => FAD + Diphosphate | cytosol | 2.7.7.2 | ribF | -
FMN reductase | FMN + H+ + NADH => Reduced FMN + NAD+ | cytosol | 1.5.1.41, 1.5.1.42, 1.5.1.36, 1.5.1.39, 1.5.1.- | ECH74115_1099 or fre | -
FMN reductase | FMN + H+ + NADPH => Reduced FMN + NADP+ | cytosol | 1.5.1.38, 1.5.1.39, 1.5.1.- | fre or ECH74115_1099 or (cysI and cysJ) | -
2,3-dihydroxybenzoylserine hydrolase | 2,3-dihydroxybenzoylserine + H2O => 2,3-Dihydroxybenzoate + L-Serine | cytosol | - | - | -
2,3-dihydro-2,3-dihydroxybenzoate dehydrogenase | 2,3-Dihydro-2,3-dihydroxybenzoate + NAD+ <=> 2,3-Dihydroxybenzoate + H+ + NADH | cytosol | 1.3.1.28 | entA | -
2,3-dihydroxybenzoate adenylate synthase | 2,3-Dihydroxybenzoate + ATP + H+ => (2,3-Dihydroxybenzoyl)adenylate + Diphosphate | cytosol | 2.7.7.58 | entE | -
Enterochelin synthase | 3 (2,3-Dihydroxybenzoyl)adenylate + 3 L-seryl-AMP => 6 AMP + Enterochelin + 9 H+ | cytosol | - | entD | -
(L-seryl)adenylate synthase | ATP + H+ + L-Serine <=> Diphosphate + L-seryl-AMP | cytosol | - | entF | -
1-Deoxy-D-xylulose kinase | ATP + 1-deoxy-D-xylulose => ADP + 1-deoxy-D-xylulose 5-phosphate + H+ | cytosol | 2.7.1 | xylB | -
Erythrose 4-phosphate dehydrogenase | D-Erythrose 4-phosphate + H2O + NAD+ <=> 4-Phospho-D-erythronate + 2 H+ + NADH | cytosol | 1.2.1.72 | epd or gapA | -
Erythronate 4-phosphate (4per) dehydrogenase | 4-Phospho-D-erythronate + NAD+ <=> H+ + NADH + 2-Oxo-3-hydroxy-4-phosphobutanoate | cytosol | 1.1.1.290 | pdxB | -
Cyclic pyranopterin monophosphate synthase | GTP + H2O => Cyclic pyranopterin monophosphate + Diphosphate | cytosol | 4.1.99.18 | moaA and moaC | -
FAD reductase | FAD + H+ + NADH => FADH2 + NAD+ | cytosol | 1.5.1.37, 1.5.1.36, 1.5.1.45 | fre | -
FAD reductase | FAD + H+ + NADPH => FADH2 + NADP+ | cytosol | 1.5.1.45, 1.5.1.30 | cysI and cysJ | -
GDP diphosphokinase | ATP + GDP => AMP + H+ + Guanosine 3',5'-bis(diphosphate) | cytosol | 2.7.6.5 | relA or spoT | -
Guanosine-3',5'-bis(diphosphate) 3'-diphosphatase | H2O + Guanosine 3',5'-bis(diphosphate) => GDP + Diphosphate | cytosol | 3.1.7.2 | spoT | -
Hydroxymethylpyrimidine kinase (ATP) | 4-Amino-5-hydroxymethyl-2-methylpyrimidine + ATP => 4-Amino-2-methyl-5-phosphomethylpyrimidine + ADP + H+ | cytosol | 2.7.1.49 | thiD or pdxK | -
GTP cyclohydrolase I | GTP + H2O => 2-Amino-4-hydroxy-6-(erythro-1,2,3-trihydroxypropyl)dihydropteridine triphosphate + Formate + H+ | cytosol | 3.5.4.16 | folE | -
Dihydroneopterin triphosphate 2'-epimerase | 2-Amino-4-hydroxy-6-(erythro-1,2,3-trihydroxypropyl)dihydropteridine triphosphate <=> Dihydromonapterin-triphosphate | cytosol | 5.1.99. | folX | -
Dihydroneopterin triphosphate pyrophosphatase | 2-Amino-4-hydroxy-6-(erythro-1,2,3-trihydroxypropyl)dihydropteridine triphosphate + H2O => Dihydroneopterin monophosphate + H+ + Diphosphate | cytosol | 3.6.1.67 | mutT or nudB | -
Dihydroneopterin monophosphate dephosphorylase | Dihydroneopterin monophosphate + H2O => Dihydroneopterin + Phosphate | cytosol | 3.6.1.- | - | -
Dihydroneopterin aldolase reversible | Dihydroneopterin <=> 6-hydroxymethyl dihydropterin + Glycolaldehyde | cytosol | 4.1.2.25 | folB | -
6-hydroxymethyl-dihydropterin pyrophosphokinase | 6-hydroxymethyl dihydropterin + ATP => 6-hydroxymethyl-dihydropterin pyrophosphate + AMP + H+ | cytosol | 2.7.6.3 | folK | -
Dihydroneopterin epimerase | Dihydroneopterin <=> Dihydromonapterin | cytosol | - | folB | -
Dihydromonapterin reductase | Dihydromonapterin + H+ + NADPH => NADP+ + Tetrahydromonapterin | cytosol | - | ECH74115_2317 | -
6-carboxy-5,6,7,8-tetrahydropterin synthase | 2-Amino-4-hydroxy-6-(erythro-1,2,3-trihydroxypropyl)dihydropteridine triphosphate + H2O => Acetaldehyde + 6-carboxy-5,6,7,8-tetrahydropterin + H+ + Inorganic triphosphate | cytosol | 4.1.2.50 | queD | -
7-deaza-7-carboxyguanine synthase | 6-carboxy-5,6,7,8-tetrahydropterin + H+ => 7-deaza-7-carboxyguanine + Ammonium | cytosol | 4.3.99.3 | - | -
7-cyano-7-carbaguanine synthase | ATP + 7-deaza-7-carboxyguanine + Ammonium => ADP + H2O + H+ + Phosphate + 7-cyano-7-carbaguanine | cytosol | 6.3.4.20 | queC | -
7-cyano-7-deazaguanine reductase | 3 H+ + 2 NADPH + 7-cyano-7-carbaguanine => 2 NADP+ + 7-aminomethyl-7-deazaguanine | cytosol | 1.7.1.13 | queF | -
Glutathione hydralase (periplasmic) | Reduced glutathione + H2O => Cys Gly + L-Glutamate | periplasm | 3.4.19.13 | ggt | -
GTP cyclohydrolase II (25drapp) | GTP + 3 H2O => 2,5-Diamino-6-(ribosylamino)-4-(3H)-pyrimidinone 5'-phosphate + Formate + 2 H+ + Diphosphate | cytosol | 3.5.4.25 | ribA | -
Diaminohydroxyphosphoribosylaminopryrimidine deaminase (25drapp) | 2,5-Diamino-6-(ribosylamino)-4-(3H)-pyrimidinone 5'-phosphate + H2O + H+ => 5-Amino-6-(5'-phosphoribosylamino)uracil + Ammonium | cytosol | 3.5.4.26 | ribD | -
5-amino-6-(5-phosphoribosylamino)uracil reductase | 5-Amino-6-(5'-phosphoribosylamino)uracil + H+ + NADPH => 5-Amino-6-(5'-phosphoribitylamino)uracil + NADP+ | cytosol | 1.1.1.193 | ribD | -
Pyrimidine phosphatase | 5-Amino-6-(5'-phosphoribitylamino)uracil + H2O => 4-(1-D-Ribitylamino)-5-aminouracil + Phosphate | cytosol | 3.1.3.104, 3.1.3.- | - | -
GTP diphosphokinase | ATP + GTP => AMP + Guanosine 3'-diphosphate 5'-triphosphate + H+ | cytosol | 2.7.6.5 | relA | -
Guanosine 3'-diphosphate 5'-triphosphate 3'-diphosphatase | Guanosine 3'-diphosphate 5'-triphosphate + H2O => GTP + Diphosphate | cytosol | 3.1.7.2 | spoT | -
Guanosine-5'-triphosphate,3'-diphosphate diphosphatase | Guanosine 3'-diphosphate 5'-triphosphate + H2O => H+ + Phosphate + Guanosine 3',5'-bis(diphosphate) | cytosol | 3.6.1.40, 3.6.1.11 | gppA | -
Isochorismate synthase | Chorismate <=> Isochorismate | cytosol | 5.4.4.2 | menF | -
Isochorismatase | H2O + Isochorismate => 2,3-Dihydro-2,3-dihydroxybenzoate + Pyruvate | cytosol | 3.3.2.1 | entB | -
Isochorismate synthase | Chorismate => Isochorismate | cytosol | 5.4.4.2 | entC | -
Lipoate-ATP adenylate transferase | ATP + Lipoate => Lipoyl-AMP + Diphosphate | cytosol | 6.3.1.20, 2.7.7.63 | ECH74115_5901 | -
Lipoyl-adenylate protein ligase | Lipoyl-AMP => AMP + Lipoate (protein bound) | cytosol | - | ECH74115_5901 | -
Lipoyl(octanoyl) transferase | H+ + Octanoyl-ACP (n-C8:0ACP) => Acyl carrier protein + Octanoate (protein bound) | cytosol | - | lipB | -
Malonyl-CoA methyltransferase | S-Adenosyl-L-methionine + Malonyl CoA => S-Adenosyl-L-homocysteine + Malonyl-CoA methyl ester | cytosol | - | bioC | -
3-Oxo-glutaryl-[ACP] methyl ester synthase | H+ + Malonyl-[acyl-carrier protein] + Malonyl-CoA methyl ester => CO2 + CoA + 3-Oxo-glutaryl-[acyl-carrier protein] methyl ester | cytosol | - | fabH | -
3-Oxo-glutaryl-[ACP] methyl ester reductase | H+ + NADPH + 3-Oxo-glutaryl-[acyl-carrier protein] methyl ester => 3-Hydroxyglutaryl-[acyl-carrier protein] methyl ester + NADP+ | cytosol | - | fabG | -
3-Oxo-glutaryl-[ACP] methyl ester dehydratase | 3-Hydroxyglutaryl-[acyl-carrier protein] methyl ester => Enoylglutaryl-[acyl-carrier protein] methyl ester + H2O | cytosol | 4.2.1.59 | fabZ | -
Enoylglutaryl-[ACP] methyl ester reductase | Enoylglutaryl-[acyl-carrier protein] methyl ester + H+ + NADPH => Glutaryl-[acyl-carrier protein] methyl ester + NADP+ | cytosol | 1.3.1.10 | fabI | -
3-Oxo-pimeloyl-[ACP] methyl ester synthase | Glutaryl-[acyl-carrier protein] methyl ester + H+ + Malonyl-[acyl-carrier protein] => Acyl carrier protein + CO2 + 3-Oxo-pimeloyl-[acyl-carrier protein] methyl ester | cytosol | - | fabB | -
3-Oxo-pimeloyl-[ACP] methyl ester reductase | H+ + NADPH + 3-Oxo-pimeloyl-[acyl-carrier protein] methyl ester => 3-Hydroxypimeloyl-[acyl-carrier protein] methyl ester + NADP+ | cytosol | - | fabG | -
3-Oxo-pimeloyl-[ACP] methyl ester dehydratase | 3-Hydroxypimeloyl-[acyl-carrier protein] methyl ester => Enoylpimeloyl-[acyl-carrier protein] methyl ester + H2O | cytosol | 4.2.1.59 | fabZ | -
Enoylpimeloyl-[ACP] methyl ester reductase | Enoylpimeloyl-[acyl-carrier protein] methyl ester + H+ + NADPH => NADP+ + Pimeloyl-[acyl-carrier protein] methyl ester | cytosol | 1.3.1.10 | fabI | -
Pimeloyl-[ACP] methyl ester esterase | H2O + Pimeloyl-[acyl-carrier protein] methyl ester => Methanol + Pimeloyl-[acyl-carrier protein] | cytosol | 3.1.1.85 | ECH74115_4719 | -
3-methyl-2-oxobutanoate hydroxymethyltransferase | 3-Methyl-2-oxobutanoate + H2O + 5,10-Methylenetetrahydrofolate => 2-Dehydropantoate + 5,6,7,8-Tetrahydrofolate | cytosol | 2.1.2.11 | panB | -
2-dehydropantoate 2-reductase | 2-Dehydropantoate + H+ + NADPH => NADP+ + (R)-Pantoate | cytosol | 1.1.1.169 | panE or ilvC | -
NAD diphosphatase | H2O + NAD+ => AMP + 2 H+ + NMN | cytosol | 3.6.1.22, 3.6.1.9 | nudC or ligA | -
Nicotinamide-nucleotide adenylyltransferase | ATP + H+ + NMN => NAD+ + Diphosphate | cytosol | 2.7.7.18, 2.7.7.1 | nadR or nadD | -
Nicotinamide-nucleotide amidase | H2O + NMN => Ammonium + Nicotinate D-ribonucleotide | cytosol | 3.5.1.42 | - | -
NMN nucleosidase | H2O + NMN => H+ + Nicotinamide + Alpha-D-Ribose 5-phosphate | cytosol | 3.2.2.14 | - | -
Nicotinamidase | H2O + Nicotinamide => Nicotinate + Ammonium | cytosol | 3.5.1.19 | pncA | -
NAD kinase | ATP + NAD+ => ADP + H+ + NADP+ | cytosol | 2.7.1.23 | ppnK | -
NAD nucleosidase | H2O + NAD+ => ADPribose + H+ + Nicotinamide | cytosol | 3.5.1.-, 3.2.2.5, 3.2.2.6 | - | -
NADP phosphatase | H2O + NADP+ => NAD+ + Phosphate | cytosol | 3.1.3.2, 3.1.3.-, 3.1.3.1 | - | -
NAD synthase (nh3) | ATP + Deamino-NAD+ + Ammonium => AMP + H+ + NAD+ + Diphosphate | cytosol | 6.3.5.1, 6.3.1.5 | nadE | -
Octanoate non-lipoylated apo domain ligase | ATP + H+ + Octanoate (n-C8:0) => AMP + Octanoate (protein bound) + Diphosphate | cytosol | - | ECH74115_5901 | -
Hydroxyethylthiazole kinase | 4-Methyl-5-(2-hydroxyethyl)-thiazole + ATP => 4-Methyl-5-(2-phosphoethyl)-thiazole + ADP + H+ | cytosol | 2.7.1.50 | thiM | -
Thiamine kinase | ATP + Thiamin => ADP + H+ + Thiamin monophosphate | cytosol | 2.7.1.89 | thiK | -
Tyrosine lyase | S-Adenosyl-L-methionine + NADPH + L-Tyrosine => P-Cresol + 5'-Deoxyadenosine + Dehydroglycine + H+ + L-Methionine + NADP+ | cytosol | 4.1.99.19 | thiG | -
Biotin sulfoxide reductase | D-biotin d-sulfoxide + H+ + NADH => Biotin + H2O + NAD+ | cytosol | - | bisC | -
Ribosylnicotinamide kinase | ATP + N Ribosylnicotinamide => ADP + H+ + NMN | cytosol | 2.7.1.22 | nadR | -
Nmn hydrolysis | H2O + NMN => Phosphate + N Ribosylnicotinamide | extracellular space | 3.1.3.5, 3.1.3.- | queD | -
Biotin sulfoxide reductase | D-biotin d-sulfoxide + H+ + NADPH => Biotin + H2O + NADP+ | cytosol | 1.-.-.- | bisC | -